Diacylglycerol Activation of Protein Kinase CE and Hepatic Insulin Resistance
Diacylglycerol Activation of Protein Kinase Cε and Hepatic Insulin Resistance. François R. Jornayvaz, et al. Cell Metab. ;15(5):574-584. PMC3353749, F3

The glycerol 3-phosphate (or phosphatidic acid) pathway represents the de novo lipogenesis route in the synthesis of triglycerides (TAG) and phospholipids. Acyl-CoA:glycerol-sn-3-phosphate acyltransferase (GPAT) catalyzes the acylation of sn-glycerol-3-phosphate with acyl-coenzyme A (acyl-CoA) to generate lysophosphatidic acid (LPA). LPA is thought to be the rate-controlling step in TAG synthesis. Subsequently, the enzymes acyl-CoA:1-acylglycerol-sn-3-phosphate acyltransferase (AGPAT), phosphatidic acid phosphatase (PAP) and diacylglycerol:acyl-CoA acyltransferase (DGAT) generate phosphatidic acid (PA), diacylglycerol (DAG) and TAG. In the liver, TAG is either deposited in intracellular vacuoles or exported in very low-density lipoproteins (VLDL) particles. LPA and PA require translocation through the cytosol for TAG synthesis at the endoplasmic reticulum if they are not synthesized in the endoplasmic reticulum. DAG can be hydrolyzed to monoacylglycerol (MAG) by hormone-sensitive lipase (HSL) and subsequently to glycerol by monoglyceride lipase (MGL). These reactions release fatty acids. Glycerol can be used as a substrate for gluconeogenesis. The conversion from TAG to DAG is mediated by adipose triglyceride lipase (ATGL). Comparative Gene Identification-58 (CGI-58) is an activator of ATGL. DAG activate PKCε membrane translocation to inhibit the insulin receptor kinase. Phospholipase C can release DAG from membrane lipids. Whether DAG derived from the phospholipase C pathway and from lipid droplets can lead to PKCε activation and hepatic insulin resistance remains to be determined.
